SQLE accumulation leads to hepatotoxicity via cholesterol/sphingolipid metabolic disturbance and lysosomal damage
Adverse outcome pathway 584, AOP-Wiki. Short name: SQLE accumulation leads to hepatotoxicity

Abstract:
Drug-induced liver injury (DILI) describes unintended hepatic damage caused by pharmacological agents. As the primary metabolic organ, the liver exhibits heightened susceptibility to drug toxicity. Numerous clinical agents induce hepatotoxicity by disrupting metabolic homeostasis, particularly lipid, bile acid, and nucleoside metabolism. Nevertheless, upstream molecular mechanisms linking metabolic dysregulation to hepatotoxicity are incompletely defined.
Hepatotoxic agents include small molecule kinase inhibitors (SMKIs), a distinct pharmacological class. Certain compounds reportedly induce hepatotoxicity via hepatic cholesterol biosynthesis disruption. Crizotinib, an ALK tyrosine kinase inhibitor and first-line therapy for ALK-positive NSCLC, is associated with clinical reports of severe hepatic complications and steatosis.
Drawing from previous research, a specific adverse outcome pathway (AOP) has been identified, potentially mediated by excessive accumulation of SQLE, likely offering insights into specific molecular mechanisms contributing to hepatotoxicity and drug-induced abnormal lipid metabolism. In this AOP, the Molecular Initiating Event (MIE) is " Excessive accumulation of SQLE," triggering six Key Events (KEs): " Upregulation of sphingosine," " Lysosomal damage (LMP)," " leakage of proteolytic enzymes (CTSB and CTSL)" " Cholesterol overproduction," "Hepatic steatosis, " and "Hepatocyte apoptosis," Ultimately, this pathway culminates in the Adverse Outcome (AO) of Liver injury.

No key events are listed yet.

Known modulating factors:
Modulating Factor (MF) | Influence or Outcome | KER(s) involved
| |

References:
- Yan H, Huang X, Zhou Y, Mu Y, Zhang S, Cao Y, Wu W, Xu Z, Chen X, Zhang X, Wang X, Yang X, Yang B, He Q, Luo P. Disturbing Cholesterol/Sphingolipid Metabolism by Squalene Epoxidase Arises Crizotinib Hepatotoxicity. Adv Sci (Weinh). 2025 Apr;12(14): e2414923.
- Andrade, R.J., Chalasani, N., Björnsson, E.S. et al. Drug-induced liver injury. Nat Rev Dis Primers 5, 58 (2019).
- Li K, Deng Y, Deng G, Chen P, Wang Y, Wu H, Ji Z, Yao Z, Zhang X, Yu B, Zhang K. High cholesterol induces apoptosis and autophagy through the ROS-activated AKT/FOXO1 pathway in tendon-derived stem cells. Stem Cell Res Ther. 2020 Mar 20;11(1):131.
- Sozen E, Demirel-Yalciner T, Koroglu MK, Elmas MA, Ercan F, Ozer NK. High cholesterol diet activates ER stress mediated apoptosis in testes tissue: Role of α-tocopherol. IUBMB Life. 2022 Jan;74(1):85-92.
- Ogretmen B. Sphingolipid metabolism in cancer signalling and therapy. Nat Rev Cancer. 2018 Jan;18(1):33-50.
- Kuo A, Hla T. Regulation of cellular and systemic sphingolipid homeostasis. Nat Rev Mol Cell Biol. 2024 Oct;25(10):802-821. doi: 10.1038/s41580-024-00742-y. Epub 2024 Jun 18.